FADS2: pathway-derived functional interactions
Reactome functional interaction network. Organism: Homo sapiens.

FADS2 is acted on by [expression control] PPARA, SREBF1.